4-(5-benzo(1,3)dioxol-5-yl-4-pyridin-2-yl-1H-imidazol-2-yl)benzamide (part 41 of 119)
Homo sapiens, Comparative Toxicogenomics Database, MeSH C459179

- [LDN 193189 co-treated with 4-(5-benzo(1,3)dioxol-5-yl-4-pyridin-2-yl-1H-imidazol-2-yl)benzamide co-treated with FGF2 protein] results in increased expression of PRKAR2A protein (PMID 37664457)
- [LDN 193189 co-treated with 4-(5-benzo(1,3)dioxol-5-yl-4-pyridin-2-yl-1H-imidazol-2-yl)benzamide co-treated with FGF2 protein] results in increased expression of PRKAR2B protein (PMID 37664457)
- [LDN 193189 co-treated with 4-(5-benzo(1,3)dioxol-5-yl-4-pyridin-2-yl-1H-imidazol-2-yl)benzamide co-treated with FGF2 protein] results in increased expression of PRKCSH protein (PMID 37664457)
- [LDN 193189 co-treated with 4-(5-benzo(1,3)dioxol-5-yl-4-pyridin-2-yl-1H-imidazol-2-yl)benzamide co-treated with FGF2 protein] results in increased expression of PRKDC protein (PMID 37664457)
- [LDN 193189 co-treated with 4-(5-benzo(1,3)dioxol-5-yl-4-pyridin-2-yl-1H-imidazol-2-yl)benzamide co-treated with FGF2 protein] results in increased expression of PRKRA protein (PMID 37664457)
- [LDN 193189 co-treated with 4-(5-benzo(1,3)dioxol-5-yl-4-pyridin-2-yl-1H-imidazol-2-yl)benzamide co-treated with FGF2 protein] results in increased expression of PRPF19 protein (PMID 37664457)
- [LDN 193189 co-treated with 4-(5-benzo(1,3)dioxol-5-yl-4-pyridin-2-yl-1H-imidazol-2-yl)benzamide co-treated with FGF2 protein] results in increased expression of PRPF31 protein (PMID 37664457)
- [LDN 193189 co-treated with 4-(5-benzo(1,3)dioxol-5-yl-4-pyridin-2-yl-1H-imidazol-2-yl)benzamide co-treated with FGF2 protein] results in increased expression of PRPS1 protein (PMID 37664457)
- [LDN 193189 co-treated with 4-(5-benzo(1,3)dioxol-5-yl-4-pyridin-2-yl-1H-imidazol-2-yl)benzamide co-treated with FGF2 protein] results in increased expression of PRPSAP1 protein (PMID 37664457)
- [LDN 193189 co-treated with 4-(5-benzo(1,3)dioxol-5-yl-4-pyridin-2-yl-1H-imidazol-2-yl)benzamide co-treated with FGF2 protein] results in increased expression of PRPSAP2 protein (PMID 37664457)
- [LDN 193189 co-treated with 4-(5-benzo(1,3)dioxol-5-yl-4-pyridin-2-yl-1H-imidazol-2-yl)benzamide co-treated with FGF2 protein] results in increased expression of PRSS23 protein (PMID 37664457)
- [LDN 193189 co-treated with 4-(5-benzo(1,3)dioxol-5-yl-4-pyridin-2-yl-1H-imidazol-2-yl)benzamide co-treated with FGF2 protein] results in increased expression of PRTG protein (PMID 37664457)
- [LDN 193189 co-treated with 4-(5-benzo(1,3)dioxol-5-yl-4-pyridin-2-yl-1H-imidazol-2-yl)benzamide co-treated with FGF2 protein] results in increased expression of PRXL2A protein (PMID 37664457)
- [LDN 193189 co-treated with 4-(5-benzo(1,3)dioxol-5-yl-4-pyridin-2-yl-1H-imidazol-2-yl)benzamide co-treated with FGF2 protein] results in increased expression of PSAP protein (PMID 37664457)
- [LDN 193189 co-treated with 4-(5-benzo(1,3)dioxol-5-yl-4-pyridin-2-yl-1H-imidazol-2-yl)benzamide co-treated with FGF2 protein] results in increased expression of PSMD10 protein (PMID 37664457)
- [LDN 193189 co-treated with 4-(5-benzo(1,3)dioxol-5-yl-4-pyridin-2-yl-1H-imidazol-2-yl)benzamide co-treated with FGF2 protein] results in increased expression of PSPC1 protein (PMID 37664457)
- [LDN 193189 co-treated with 4-(5-benzo(1,3)dioxol-5-yl-4-pyridin-2-yl-1H-imidazol-2-yl)benzamide co-treated with FGF2 protein] results in increased expression of PTBP2 protein (PMID 37664457)
- [LDN 193189 co-treated with 4-(5-benzo(1,3)dioxol-5-yl-4-pyridin-2-yl-1H-imidazol-2-yl)benzamide co-treated with FGF2 protein] results in increased expression of PTP4A2 protein (PMID 37664457)
- [LDN 193189 co-treated with 4-(5-benzo(1,3)dioxol-5-yl-4-pyridin-2-yl-1H-imidazol-2-yl)benzamide co-treated with FGF2 protein] results in increased expression of PTPRF protein (PMID 37664457)
- [LDN 193189 co-treated with 4-(5-benzo(1,3)dioxol-5-yl-4-pyridin-2-yl-1H-imidazol-2-yl)benzamide co-treated with FGF2 protein] results in increased expression of PTPRZ1 protein (PMID 37664457)
- [LDN 193189 co-treated with 4-(5-benzo(1,3)dioxol-5-yl-4-pyridin-2-yl-1H-imidazol-2-yl)benzamide co-treated with FGF2 protein] results in increased expression of PXDN protein (PMID 37664457)
- [LDN 193189 co-treated with 4-(5-benzo(1,3)dioxol-5-yl-4-pyridin-2-yl-1H-imidazol-2-yl)benzamide co-treated with FGF2 protein] results in increased expression of PYGB protein (PMID 37664457)
- [LDN 193189 co-treated with 4-(5-benzo(1,3)dioxol-5-yl-4-pyridin-2-yl-1H-imidazol-2-yl)benzamide co-treated with FGF2 protein] results in increased expression of QDPR protein (PMID 37664457)
- [LDN 193189 co-treated with 4-(5-benzo(1,3)dioxol-5-yl-4-pyridin-2-yl-1H-imidazol-2-yl)benzamide co-treated with FGF2 protein] results in increased expression of QKI protein (PMID 37664457)
- [LDN 193189 co-treated with 4-(5-benzo(1,3)dioxol-5-yl-4-pyridin-2-yl-1H-imidazol-2-yl)benzamide co-treated with FGF2 protein] results in increased expression of QPRT protein (PMID 37664457)
- [LDN 193189 co-treated with 4-(5-benzo(1,3)dioxol-5-yl-4-pyridin-2-yl-1H-imidazol-2-yl)benzamide co-treated with FGF2 protein] results in increased expression of RAB14 protein (PMID 37664457)
- [LDN 193189 co-treated with 4-(5-benzo(1,3)dioxol-5-yl-4-pyridin-2-yl-1H-imidazol-2-yl)benzamide co-treated with FGF2 protein] results in increased expression of RAB2A protein (PMID 37664457)
- [LDN 193189 co-treated with 4-(5-benzo(1,3)dioxol-5-yl-4-pyridin-2-yl-1H-imidazol-2-yl)benzamide co-treated with FGF2 protein] results in increased expression of RAB2B protein (PMID 37664457)
- [LDN 193189 co-treated with 4-(5-benzo(1,3)dioxol-5-yl-4-pyridin-2-yl-1H-imidazol-2-yl)benzamide co-treated with FGF2 protein] results in increased expression of RAB5B protein (PMID 37664457)
- [LDN 193189 co-treated with 4-(5-benzo(1,3)dioxol-5-yl-4-pyridin-2-yl-1H-imidazol-2-yl)benzamide co-treated with FGF2 protein] results in increased expression of RAB8A protein (PMID 37664457)
- [LDN 193189 co-treated with 4-(5-benzo(1,3)dioxol-5-yl-4-pyridin-2-yl-1H-imidazol-2-yl)benzamide co-treated with FGF2 protein] results in increased expression of RABL6 protein (PMID 37664457)
- [LDN 193189 co-treated with 4-(5-benzo(1,3)dioxol-5-yl-4-pyridin-2-yl-1H-imidazol-2-yl)benzamide co-treated with FGF2 protein] results in increased expression of RAD23B protein (PMID 37664457)
- [LDN 193189 co-treated with 4-(5-benzo(1,3)dioxol-5-yl-4-pyridin-2-yl-1H-imidazol-2-yl)benzamide co-treated with FGF2 protein] results in increased expression of RAE1 protein (PMID 37664457)
- [LDN 193189 co-treated with 4-(5-benzo(1,3)dioxol-5-yl-4-pyridin-2-yl-1H-imidazol-2-yl)benzamide co-treated with FGF2 protein] results in increased expression of RALY protein (PMID 37664457)
- [LDN 193189 co-treated with 4-(5-benzo(1,3)dioxol-5-yl-4-pyridin-2-yl-1H-imidazol-2-yl)benzamide co-treated with FGF2 protein] results in increased expression of RBBP4 protein (PMID 37664457)
- [LDN 193189 co-treated with 4-(5-benzo(1,3)dioxol-5-yl-4-pyridin-2-yl-1H-imidazol-2-yl)benzamide co-treated with FGF2 protein] results in increased expression of RBBP7 protein (PMID 37664457)
- [LDN 193189 co-treated with 4-(5-benzo(1,3)dioxol-5-yl-4-pyridin-2-yl-1H-imidazol-2-yl)benzamide co-treated with FGF2 protein] results in increased expression of RBM22 protein (PMID 37664457)
- [LDN 193189 co-treated with 4-(5-benzo(1,3)dioxol-5-yl-4-pyridin-2-yl-1H-imidazol-2-yl)benzamide co-treated with FGF2 protein] results in increased expression of RBM3 protein (PMID 37664457)
- [LDN 193189 co-treated with 4-(5-benzo(1,3)dioxol-5-yl-4-pyridin-2-yl-1H-imidazol-2-yl)benzamide co-treated with FGF2 protein] results in increased expression of RCN1 protein (PMID 37664457)
- [LDN 193189 co-treated with 4-(5-benzo(1,3)dioxol-5-yl-4-pyridin-2-yl-1H-imidazol-2-yl)benzamide co-treated with FGF2 protein] results in increased expression of RCN2 protein (PMID 37664457)
- [LDN 193189 co-treated with 4-(5-benzo(1,3)dioxol-5-yl-4-pyridin-2-yl-1H-imidazol-2-yl)benzamide co-treated with FGF2 protein] results in increased expression of RDX protein (PMID 37664457)
- [LDN 193189 co-treated with 4-(5-benzo(1,3)dioxol-5-yl-4-pyridin-2-yl-1H-imidazol-2-yl)benzamide co-treated with FGF2 protein] results in increased expression of RFC4 protein (PMID 37664457)
- [LDN 193189 co-treated with 4-(5-benzo(1,3)dioxol-5-yl-4-pyridin-2-yl-1H-imidazol-2-yl)benzamide co-treated with FGF2 protein] results in increased expression of RFC5 protein (PMID 37664457)
- [LDN 193189 co-treated with 4-(5-benzo(1,3)dioxol-5-yl-4-pyridin-2-yl-1H-imidazol-2-yl)benzamide co-treated with FGF2 protein] results in increased expression of RGMA protein (PMID 37664457)
- [LDN 193189 co-treated with 4-(5-benzo(1,3)dioxol-5-yl-4-pyridin-2-yl-1H-imidazol-2-yl)benzamide co-treated with FGF2 protein] results in increased expression of RHEB protein (PMID 37664457)
- [LDN 193189 co-treated with 4-(5-benzo(1,3)dioxol-5-yl-4-pyridin-2-yl-1H-imidazol-2-yl)benzamide co-treated with FGF2 protein] results in increased expression of RNF2 protein (PMID 37664457)
- [LDN 193189 co-treated with 4-(5-benzo(1,3)dioxol-5-yl-4-pyridin-2-yl-1H-imidazol-2-yl)benzamide co-treated with FGF2 protein] results in increased expression of RNH1 protein (PMID 37664457)
- [LDN 193189 co-treated with 4-(5-benzo(1,3)dioxol-5-yl-4-pyridin-2-yl-1H-imidazol-2-yl)benzamide co-treated with FGF2 protein] results in increased expression of RO60 protein (PMID 37664457)
- [LDN 193189 co-treated with 4-(5-benzo(1,3)dioxol-5-yl-4-pyridin-2-yl-1H-imidazol-2-yl)benzamide co-treated with FGF2 protein] results in increased expression of RPA1 protein (PMID 37664457)
- [LDN 193189 co-treated with 4-(5-benzo(1,3)dioxol-5-yl-4-pyridin-2-yl-1H-imidazol-2-yl)benzamide co-treated with FGF2 protein] results in increased expression of RPA2 protein (PMID 37664457)
- [LDN 193189 co-treated with 4-(5-benzo(1,3)dioxol-5-yl-4-pyridin-2-yl-1H-imidazol-2-yl)benzamide co-treated with FGF2 protein] results in increased expression of RPA3 protein (PMID 37664457)
- [LDN 193189 co-treated with 4-(5-benzo(1,3)dioxol-5-yl-4-pyridin-2-yl-1H-imidazol-2-yl)benzamide co-treated with FGF2 protein] results in increased expression of RPRD1B protein (PMID 37664457)
- [LDN 193189 co-treated with 4-(5-benzo(1,3)dioxol-5-yl-4-pyridin-2-yl-1H-imidazol-2-yl)benzamide co-treated with FGF2 protein] results in increased expression of RPS27L protein (PMID 37664457)
- [LDN 193189 co-treated with 4-(5-benzo(1,3)dioxol-5-yl-4-pyridin-2-yl-1H-imidazol-2-yl)benzamide co-treated with FGF2 protein] results in increased expression of RRM1 protein (PMID 37664457)
- [LDN 193189 co-treated with 4-(5-benzo(1,3)dioxol-5-yl-4-pyridin-2-yl-1H-imidazol-2-yl)benzamide co-treated with FGF2 protein] results in increased expression of RSF1 protein (PMID 37664457)
- [LDN 193189 co-treated with 4-(5-benzo(1,3)dioxol-5-yl-4-pyridin-2-yl-1H-imidazol-2-yl)benzamide co-treated with FGF2 protein] results in increased expression of RSRC2 protein (PMID 37664457)
- [LDN 193189 co-treated with 4-(5-benzo(1,3)dioxol-5-yl-4-pyridin-2-yl-1H-imidazol-2-yl)benzamide co-treated with FGF2 protein] results in increased expression of RTCB protein (PMID 37664457)
- [LDN 193189 co-treated with 4-(5-benzo(1,3)dioxol-5-yl-4-pyridin-2-yl-1H-imidazol-2-yl)benzamide co-treated with FGF2 protein] results in increased expression of RTF1 protein (PMID 37664457)
- [LDN 193189 co-treated with 4-(5-benzo(1,3)dioxol-5-yl-4-pyridin-2-yl-1H-imidazol-2-yl)benzamide co-treated with FGF2 protein] results in increased expression of RTN3 protein (PMID 37664457)
- [LDN 193189 co-treated with 4-(5-benzo(1,3)dioxol-5-yl-4-pyridin-2-yl-1H-imidazol-2-yl)benzamide co-treated with FGF2 protein] results in increased expression of RUFY3 protein (PMID 37664457)
- [LDN 193189 co-treated with 4-(5-benzo(1,3)dioxol-5-yl-4-pyridin-2-yl-1H-imidazol-2-yl)benzamide co-treated with FGF2 protein] results in increased expression of SAE1 protein (PMID 37664457)
- [LDN 193189 co-treated with 4-(5-benzo(1,3)dioxol-5-yl-4-pyridin-2-yl-1H-imidazol-2-yl)benzamide co-treated with FGF2 protein] results in increased expression of SARM1 protein (PMID 37664457)
- [LDN 193189 co-treated with 4-(5-benzo(1,3)dioxol-5-yl-4-pyridin-2-yl-1H-imidazol-2-yl)benzamide co-treated with FGF2 protein] results in increased expression of SART3 protein (PMID 37664457)
- [LDN 193189 co-treated with 4-(5-benzo(1,3)dioxol-5-yl-4-pyridin-2-yl-1H-imidazol-2-yl)benzamide co-treated with FGF2 protein] results in increased expression of SCARB2 protein (PMID 37664457)
- [LDN 193189 co-treated with 4-(5-benzo(1,3)dioxol-5-yl-4-pyridin-2-yl-1H-imidazol-2-yl)benzamide co-treated with FGF2 protein] results in increased expression of SCCPDH protein (PMID 37664457)
- [LDN 193189 co-treated with 4-(5-benzo(1,3)dioxol-5-yl-4-pyridin-2-yl-1H-imidazol-2-yl)benzamide co-treated with FGF2 protein] results in increased expression of SCP2 protein (PMID 37664457)
- [LDN 193189 co-treated with 4-(5-benzo(1,3)dioxol-5-yl-4-pyridin-2-yl-1H-imidazol-2-yl)benzamide co-treated with FGF2 protein] results in increased expression of SCRIB protein (PMID 37664457)
- [LDN 193189 co-treated with 4-(5-benzo(1,3)dioxol-5-yl-4-pyridin-2-yl-1H-imidazol-2-yl)benzamide co-treated with FGF2 protein] results in increased expression of SCRN1 protein (PMID 37664457)
- [LDN 193189 co-treated with 4-(5-benzo(1,3)dioxol-5-yl-4-pyridin-2-yl-1H-imidazol-2-yl)benzamide co-treated with FGF2 protein] results in increased expression of SDCBP protein (PMID 37664457)
- [LDN 193189 co-treated with 4-(5-benzo(1,3)dioxol-5-yl-4-pyridin-2-yl-1H-imidazol-2-yl)benzamide co-treated with FGF2 protein] results in increased expression of SDSL protein (PMID 37664457)
- [LDN 193189 co-treated with 4-(5-benzo(1,3)dioxol-5-yl-4-pyridin-2-yl-1H-imidazol-2-yl)benzamide co-treated with FGF2 protein] results in increased expression of SEC22B protein (PMID 37664457)
- [LDN 193189 co-treated with 4-(5-benzo(1,3)dioxol-5-yl-4-pyridin-2-yl-1H-imidazol-2-yl)benzamide co-treated with FGF2 protein] results in increased expression of SEC23A protein (PMID 37664457)
- [LDN 193189 co-treated with 4-(5-benzo(1,3)dioxol-5-yl-4-pyridin-2-yl-1H-imidazol-2-yl)benzamide co-treated with FGF2 protein] results in increased expression of SEC24C protein (PMID 37664457)
- [LDN 193189 co-treated with 4-(5-benzo(1,3)dioxol-5-yl-4-pyridin-2-yl-1H-imidazol-2-yl)benzamide co-treated with FGF2 protein] results in increased expression of SEC31A protein (PMID 37664457)
- [LDN 193189 co-treated with 4-(5-benzo(1,3)dioxol-5-yl-4-pyridin-2-yl-1H-imidazol-2-yl)benzamide co-treated with FGF2 protein] results in increased expression of SELENBP1 protein (PMID 37664457)
- [LDN 193189 co-treated with 4-(5-benzo(1,3)dioxol-5-yl-4-pyridin-2-yl-1H-imidazol-2-yl)benzamide co-treated with FGF2 protein] results in increased expression of SELENOH protein (PMID 37664457)
- [LDN 193189 co-treated with 4-(5-benzo(1,3)dioxol-5-yl-4-pyridin-2-yl-1H-imidazol-2-yl)benzamide co-treated with FGF2 protein] results in increased expression of SEPTIN11 protein (PMID 37664457)
- [LDN 193189 co-treated with 4-(5-benzo(1,3)dioxol-5-yl-4-pyridin-2-yl-1H-imidazol-2-yl)benzamide co-treated with FGF2 protein] results in increased expression of SEPTIN2 protein (PMID 37664457)
- [LDN 193189 co-treated with 4-(5-benzo(1,3)dioxol-5-yl-4-pyridin-2-yl-1H-imidazol-2-yl)benzamide co-treated with FGF2 protein] results in increased expression of SEPTIN3 protein (PMID 37664457)
- [LDN 193189 co-treated with 4-(5-benzo(1,3)dioxol-5-yl-4-pyridin-2-yl-1H-imidazol-2-yl)benzamide co-treated with FGF2 protein] results in increased expression of SEPTIN7 protein (PMID 37664457)
- [LDN 193189 co-treated with 4-(5-benzo(1,3)dioxol-5-yl-4-pyridin-2-yl-1H-imidazol-2-yl)benzamide co-treated with FGF2 protein] results in increased expression of SEPTIN8 protein (PMID 37664457)
- [LDN 193189 co-treated with 4-(5-benzo(1,3)dioxol-5-yl-4-pyridin-2-yl-1H-imidazol-2-yl)benzamide co-treated with FGF2 protein] results in increased expression of SFPQ protein (PMID 37664457)
- [LDN 193189 co-treated with 4-(5-benzo(1,3)dioxol-5-yl-4-pyridin-2-yl-1H-imidazol-2-yl)benzamide co-treated with FGF2 protein] results in increased expression of SFRP1 protein (PMID 37664457)
- [LDN 193189 co-treated with 4-(5-benzo(1,3)dioxol-5-yl-4-pyridin-2-yl-1H-imidazol-2-yl)benzamide co-treated with FGF2 protein] results in increased expression of SFRP2 protein (PMID 37664457)
- [LDN 193189 co-treated with 4-(5-benzo(1,3)dioxol-5-yl-4-pyridin-2-yl-1H-imidazol-2-yl)benzamide co-treated with FGF2 protein] results in increased expression of SFXN1 protein (PMID 37664457)
- [LDN 193189 co-treated with 4-(5-benzo(1,3)dioxol-5-yl-4-pyridin-2-yl-1H-imidazol-2-yl)benzamide co-treated with FGF2 protein] results in increased expression of SGTA protein (PMID 37664457)
- [LDN 193189 co-treated with 4-(5-benzo(1,3)dioxol-5-yl-4-pyridin-2-yl-1H-imidazol-2-yl)benzamide co-treated with FGF2 protein] results in increased expression of SH3BGRL3 protein (PMID 37664457)
- [LDN 193189 co-treated with 4-(5-benzo(1,3)dioxol-5-yl-4-pyridin-2-yl-1H-imidazol-2-yl)benzamide co-treated with FGF2 protein] results in increased expression of SH3BGRL protein (PMID 37664457)
- [LDN 193189 co-treated with 4-(5-benzo(1,3)dioxol-5-yl-4-pyridin-2-yl-1H-imidazol-2-yl)benzamide co-treated with FGF2 protein] results in increased expression of SIN3A protein (PMID 37664457)
- [LDN 193189 co-treated with 4-(5-benzo(1,3)dioxol-5-yl-4-pyridin-2-yl-1H-imidazol-2-yl)benzamide co-treated with FGF2 protein] results in increased expression of SKIC8 protein (PMID 37664457)
- [LDN 193189 co-treated with 4-(5-benzo(1,3)dioxol-5-yl-4-pyridin-2-yl-1H-imidazol-2-yl)benzamide co-treated with FGF2 protein] results in increased expression of SLC25A24 protein (PMID 37664457)
- [LDN 193189 co-treated with 4-(5-benzo(1,3)dioxol-5-yl-4-pyridin-2-yl-1H-imidazol-2-yl)benzamide co-treated with FGF2 protein] results in increased expression of SLC44A2 protein (PMID 37664457)
- [LDN 193189 co-treated with 4-(5-benzo(1,3)dioxol-5-yl-4-pyridin-2-yl-1H-imidazol-2-yl)benzamide co-treated with FGF2 protein] results in increased expression of SMARCE1 protein (PMID 37664457)
- [LDN 193189 co-treated with 4-(5-benzo(1,3)dioxol-5-yl-4-pyridin-2-yl-1H-imidazol-2-yl)benzamide co-treated with FGF2 protein] results in increased expression of SMCHD1 protein (PMID 37664457)
- [LDN 193189 co-treated with 4-(5-benzo(1,3)dioxol-5-yl-4-pyridin-2-yl-1H-imidazol-2-yl)benzamide co-treated with FGF2 protein] results in increased expression of SMOC1 protein (PMID 37664457)
- [LDN 193189 co-treated with 4-(5-benzo(1,3)dioxol-5-yl-4-pyridin-2-yl-1H-imidazol-2-yl)benzamide co-treated with FGF2 protein] results in increased expression of SNAP29 protein (PMID 37664457)
- [LDN 193189 co-treated with 4-(5-benzo(1,3)dioxol-5-yl-4-pyridin-2-yl-1H-imidazol-2-yl)benzamide co-treated with FGF2 protein] results in increased expression of SNX12 protein (PMID 37664457)
- [LDN 193189 co-treated with 4-(5-benzo(1,3)dioxol-5-yl-4-pyridin-2-yl-1H-imidazol-2-yl)benzamide co-treated with FGF2 protein] results in increased expression of SNX1 protein (PMID 37664457)
- [LDN 193189 co-treated with 4-(5-benzo(1,3)dioxol-5-yl-4-pyridin-2-yl-1H-imidazol-2-yl)benzamide co-treated with FGF2 protein] results in increased expression of SNX2 protein (PMID 37664457)
- [LDN 193189 co-treated with 4-(5-benzo(1,3)dioxol-5-yl-4-pyridin-2-yl-1H-imidazol-2-yl)benzamide co-treated with FGF2 protein] results in increased expression of SNX3 protein (PMID 37664457)
- [LDN 193189 co-treated with 4-(5-benzo(1,3)dioxol-5-yl-4-pyridin-2-yl-1H-imidazol-2-yl)benzamide co-treated with FGF2 protein] results in increased expression of SOD1 protein (PMID 37664457)
- [LDN 193189 co-treated with 4-(5-benzo(1,3)dioxol-5-yl-4-pyridin-2-yl-1H-imidazol-2-yl)benzamide co-treated with FGF2 protein] results in increased expression of SOD2 protein (PMID 37664457)
- [LDN 193189 co-treated with 4-(5-benzo(1,3)dioxol-5-yl-4-pyridin-2-yl-1H-imidazol-2-yl)benzamide co-treated with FGF2 protein] results in increased expression of SOX1 mRNA (PMID 37664457)
- [LDN 193189 co-treated with 4-(5-benzo(1,3)dioxol-5-yl-4-pyridin-2-yl-1H-imidazol-2-yl)benzamide co-treated with FGF2 protein] results in increased expression of SOX2 mRNA (PMID 37664457)
- [LDN 193189 co-treated with 4-(5-benzo(1,3)dioxol-5-yl-4-pyridin-2-yl-1H-imidazol-2-yl)benzamide co-treated with FGF2 protein] results in increased expression of SOX2 protein (PMID 37664457)
- [LDN 193189 co-treated with 4-(5-benzo(1,3)dioxol-5-yl-4-pyridin-2-yl-1H-imidazol-2-yl)benzamide co-treated with FGF2 protein] results in increased expression of SP3 protein (PMID 37664457)
- [LDN 193189 co-treated with 4-(5-benzo(1,3)dioxol-5-yl-4-pyridin-2-yl-1H-imidazol-2-yl)benzamide co-treated with FGF2 protein] results in increased expression of SPARC protein (PMID 37664457)
- [LDN 193189 co-treated with 4-(5-benzo(1,3)dioxol-5-yl-4-pyridin-2-yl-1H-imidazol-2-yl)benzamide co-treated with FGF2 protein] results in increased expression of SPC25 protein (PMID 37664457)
- [LDN 193189 co-treated with 4-(5-benzo(1,3)dioxol-5-yl-4-pyridin-2-yl-1H-imidazol-2-yl)benzamide co-treated with FGF2 protein] results in increased expression of SRI protein (PMID 37664457)
- [LDN 193189 co-treated with 4-(5-benzo(1,3)dioxol-5-yl-4-pyridin-2-yl-1H-imidazol-2-yl)benzamide co-treated with FGF2 protein] results in increased expression of SRP9 protein (PMID 37664457)
- [LDN 193189 co-treated with 4-(5-benzo(1,3)dioxol-5-yl-4-pyridin-2-yl-1H-imidazol-2-yl)benzamide co-treated with FGF2 protein] results in increased expression of SRR protein (PMID 37664457)
- [LDN 193189 co-treated with 4-(5-benzo(1,3)dioxol-5-yl-4-pyridin-2-yl-1H-imidazol-2-yl)benzamide co-treated with FGF2 protein] results in increased expression of SRSF3 protein (PMID 37664457)
- [LDN 193189 co-treated with 4-(5-benzo(1,3)dioxol-5-yl-4-pyridin-2-yl-1H-imidazol-2-yl)benzamide co-treated with FGF2 protein] results in increased expression of SRSF5 protein (PMID 37664457)
- [LDN 193189 co-treated with 4-(5-benzo(1,3)dioxol-5-yl-4-pyridin-2-yl-1H-imidazol-2-yl)benzamide co-treated with FGF2 protein] results in increased expression of SRSF6 protein (PMID 37664457)
- [LDN 193189 co-treated with 4-(5-benzo(1,3)dioxol-5-yl-4-pyridin-2-yl-1H-imidazol-2-yl)benzamide co-treated with FGF2 protein] results in increased expression of SRSF7 protein (PMID 37664457)
- [LDN 193189 co-treated with 4-(5-benzo(1,3)dioxol-5-yl-4-pyridin-2-yl-1H-imidazol-2-yl)benzamide co-treated with FGF2 protein] results in increased expression of SRSF9 protein (PMID 37664457)
- [LDN 193189 co-treated with 4-(5-benzo(1,3)dioxol-5-yl-4-pyridin-2-yl-1H-imidazol-2-yl)benzamide co-treated with FGF2 protein] results in increased expression of STAM protein (PMID 37664457)
- [LDN 193189 co-treated with 4-(5-benzo(1,3)dioxol-5-yl-4-pyridin-2-yl-1H-imidazol-2-yl)benzamide co-treated with FGF2 protein] results in increased expression of STMN1 protein (PMID 37664457)
- [LDN 193189 co-treated with 4-(5-benzo(1,3)dioxol-5-yl-4-pyridin-2-yl-1H-imidazol-2-yl)benzamide co-treated with FGF2 protein] results in increased expression of STOML2 protein (PMID 37664457)
- [LDN 193189 co-treated with 4-(5-benzo(1,3)dioxol-5-yl-4-pyridin-2-yl-1H-imidazol-2-yl)benzamide co-treated with FGF2 protein] results in increased expression of SUCLG1 protein (PMID 37664457)
- [LDN 193189 co-treated with 4-(5-benzo(1,3)dioxol-5-yl-4-pyridin-2-yl-1H-imidazol-2-yl)benzamide co-treated with FGF2 protein] results in increased expression of SUGP2 protein (PMID 37664457)
- [LDN 193189 co-treated with 4-(5-benzo(1,3)dioxol-5-yl-4-pyridin-2-yl-1H-imidazol-2-yl)benzamide co-treated with FGF2 protein] results in increased expression of SYNE2 protein (PMID 37664457)
- [LDN 193189 co-treated with 4-(5-benzo(1,3)dioxol-5-yl-4-pyridin-2-yl-1H-imidazol-2-yl)benzamide co-treated with FGF2 protein] results in increased expression of TAGLN3 protein (PMID 37664457)
- [LDN 193189 co-treated with 4-(5-benzo(1,3)dioxol-5-yl-4-pyridin-2-yl-1H-imidazol-2-yl)benzamide co-treated with FGF2 protein] results in increased expression of TARDBP protein (PMID 37664457)
- [LDN 193189 co-treated with 4-(5-benzo(1,3)dioxol-5-yl-4-pyridin-2-yl-1H-imidazol-2-yl)benzamide co-treated with FGF2 protein] results in increased expression of TBCB protein (PMID 37664457)
- [LDN 193189 co-treated with 4-(5-benzo(1,3)dioxol-5-yl-4-pyridin-2-yl-1H-imidazol-2-yl)benzamide co-treated with FGF2 protein] results in increased expression of TBCD protein (PMID 37664457)
- [LDN 193189 co-treated with 4-(5-benzo(1,3)dioxol-5-yl-4-pyridin-2-yl-1H-imidazol-2-yl)benzamide co-treated with FGF2 protein] results in increased expression of TCAF1 protein (PMID 37664457)
- [LDN 193189 co-treated with 4-(5-benzo(1,3)dioxol-5-yl-4-pyridin-2-yl-1H-imidazol-2-yl)benzamide co-treated with FGF2 protein] results in increased expression of TERF2IP protein (PMID 37664457)
- [LDN 193189 co-treated with 4-(5-benzo(1,3)dioxol-5-yl-4-pyridin-2-yl-1H-imidazol-2-yl)benzamide co-treated with FGF2 protein] results in increased expression of TFG protein (PMID 37664457)
- [LDN 193189 co-treated with 4-(5-benzo(1,3)dioxol-5-yl-4-pyridin-2-yl-1H-imidazol-2-yl)benzamide co-treated with FGF2 protein] results in increased expression of TF protein (PMID 37664457)
- [LDN 193189 co-treated with 4-(5-benzo(1,3)dioxol-5-yl-4-pyridin-2-yl-1H-imidazol-2-yl)benzamide co-treated with FGF2 protein] results in increased expression of THUMPD1 protein (PMID 37664457)
- [LDN 193189 co-treated with 4-(5-benzo(1,3)dioxol-5-yl-4-pyridin-2-yl-1H-imidazol-2-yl)benzamide co-treated with FGF2 protein] results in increased expression of THUMPD3 protein (PMID 37664457)
- [LDN 193189 co-treated with 4-(5-benzo(1,3)dioxol-5-yl-4-pyridin-2-yl-1H-imidazol-2-yl)benzamide co-treated with FGF2 protein] results in increased expression of TIA1 protein (PMID 37664457)
- [LDN 193189 co-treated with 4-(5-benzo(1,3)dioxol-5-yl-4-pyridin-2-yl-1H-imidazol-2-yl)benzamide co-treated with FGF2 protein] results in increased expression of TIPRL protein (PMID 37664457)
- [LDN 193189 co-treated with 4-(5-benzo(1,3)dioxol-5-yl-4-pyridin-2-yl-1H-imidazol-2-yl)benzamide co-treated with FGF2 protein] results in increased expression of TKFC protein (PMID 37664457)
- [LDN 193189 co-treated with 4-(5-benzo(1,3)dioxol-5-yl-4-pyridin-2-yl-1H-imidazol-2-yl)benzamide co-treated with FGF2 protein] results in increased expression of TLE1 protein (PMID 37664457)
- [LDN 193189 co-treated with 4-(5-benzo(1,3)dioxol-5-yl-4-pyridin-2-yl-1H-imidazol-2-yl)benzamide co-treated with FGF2 protein] results in increased expression of TMED4 protein (PMID 37664457)
- [LDN 193189 co-treated with 4-(5-benzo(1,3)dioxol-5-yl-4-pyridin-2-yl-1H-imidazol-2-yl)benzamide co-treated with FGF2 protein] results in increased expression of TMEFF1 protein (PMID 37664457)
- [LDN 193189 co-treated with 4-(5-benzo(1,3)dioxol-5-yl-4-pyridin-2-yl-1H-imidazol-2-yl)benzamide co-treated with FGF2 protein] results in increased expression of TMPO protein (PMID 37664457)
- [LDN 193189 co-treated with 4-(5-benzo(1,3)dioxol-5-yl-4-pyridin-2-yl-1H-imidazol-2-yl)benzamide co-treated with FGF2 protein] results in increased expression of TOM1 protein (PMID 37664457)
- [LDN 193189 co-treated with 4-(5-benzo(1,3)dioxol-5-yl-4-pyridin-2-yl-1H-imidazol-2-yl)benzamide co-treated with FGF2 protein] results in increased expression of TP53BP1 protein (PMID 37664457)
- [LDN 193189 co-treated with 4-(5-benzo(1,3)dioxol-5-yl-4-pyridin-2-yl-1H-imidazol-2-yl)benzamide co-treated with FGF2 protein] results in increased expression of TP53I3 protein (PMID 37664457)
- [LDN 193189 co-treated with 4-(5-benzo(1,3)dioxol-5-yl-4-pyridin-2-yl-1H-imidazol-2-yl)benzamide co-treated with FGF2 protein] results in increased expression of TPBG protein (PMID 37664457)
- [LDN 193189 co-treated with 4-(5-benzo(1,3)dioxol-5-yl-4-pyridin-2-yl-1H-imidazol-2-yl)benzamide co-treated with FGF2 protein] results in increased expression of TPI1 protein (PMID 37664457)
- [LDN 193189 co-treated with 4-(5-benzo(1,3)dioxol-5-yl-4-pyridin-2-yl-1H-imidazol-2-yl)benzamide co-treated with FGF2 protein] results in increased expression of TPP1 protein (PMID 37664457)
- [LDN 193189 co-treated with 4-(5-benzo(1,3)dioxol-5-yl-4-pyridin-2-yl-1H-imidazol-2-yl)benzamide co-treated with FGF2 protein] results in increased expression of TRA2B protein (PMID 37664457)
- [LDN 193189 co-treated with 4-(5-benzo(1,3)dioxol-5-yl-4-pyridin-2-yl-1H-imidazol-2-yl)benzamide co-treated with FGF2 protein] results in increased expression of TSG101 protein (PMID 37664457)
- [LDN 193189 co-treated with 4-(5-benzo(1,3)dioxol-5-yl-4-pyridin-2-yl-1H-imidazol-2-yl)benzamide co-treated with FGF2 protein] results in increased expression of TSNAX protein (PMID 37664457)
- [LDN 193189 co-treated with 4-(5-benzo(1,3)dioxol-5-yl-4-pyridin-2-yl-1H-imidazol-2-yl)benzamide co-treated with FGF2 protein] results in increased expression of TTYH1 protein (PMID 37664457)
- [LDN 193189 co-treated with 4-(5-benzo(1,3)dioxol-5-yl-4-pyridin-2-yl-1H-imidazol-2-yl)benzamide co-treated with FGF2 protein] results in increased expression of TTYH3 protein (PMID 37664457)
- [LDN 193189 co-treated with 4-(5-benzo(1,3)dioxol-5-yl-4-pyridin-2-yl-1H-imidazol-2-yl)benzamide co-treated with FGF2 protein] results in increased expression of TUBB2B protein (PMID 37664457)
- [LDN 193189 co-treated with 4-(5-benzo(1,3)dioxol-5-yl-4-pyridin-2-yl-1H-imidazol-2-yl)benzamide co-treated with FGF2 protein] results in increased expression of TUBB3 mRNA (PMID 37664457)
- [LDN 193189 co-treated with 4-(5-benzo(1,3)dioxol-5-yl-4-pyridin-2-yl-1H-imidazol-2-yl)benzamide co-treated with FGF2 protein] results in increased expression of TUBB3 protein (PMID 37664457)
- [LDN 193189 co-treated with 4-(5-benzo(1,3)dioxol-5-yl-4-pyridin-2-yl-1H-imidazol-2-yl)benzamide co-treated with FGF2 protein] results in increased expression of TUBB4A protein (PMID 37664457)
